Reaction: butanoyl-CoA (MNXM1104300) + phosphate (MNXM9) = butanoyl phosphate (MNXM2105) + CoA (MNXM727276)
Mass and charge balanced.

The same reaction in each source database:
- BiGG: Coenzyme A + Butanoyl phosphate = Butanoyl-CoA + Phosphate
- KEGG: Butanoyl-CoA + Orthophosphate <=> CoA + Butanoylphosphate
- MetaCyc: butanoyl-CoA + phosphate <=> butanoyl phosphate + coenzyme A
- Rhea: butanoyl-CoA + phosphate = butanoyl phosphate + CoA
- SABIO-RK: Phosphate + Butanoyl-CoA = Coenzyme A + Butanoyl phosphate
- ModelSEED: Phosphate + Butyryl-CoA = CoA + Butanoylphosphate
- VMH: hydrogenphosphate + Butanoyl-CoA => Coenzyme A + Butanoyl phosphate

Names: Phosphate butyryltransferase; butanoyl-CoA:phosphate butanoyltransferase; Butanoyl-CoA:orthophosphate butanoyltransferase; R01174; phosphate butyryltransferase; phosphotransbutyrylase
EC numbers: 2.3.1.19 (phosphate butyryltransferase)
Source identifiers: BiGG PBUTT, KEGG R01174, MetaCyc PHOSPHATE-BUTYRYLTRANSFERASE-RXN, Rhea 20892, SABIO-RK 1411, ModelSEED rxn00871, VMH PBUTT
MetaNetX MNXR145910
